Ortholog: apoptosis inducing factor BLCAP
KEGG ortholog K29062
Symbol: BLCAP

Genes in model organisms:
- Drosophila melanogaster (fruit fly): bc10
- Rattus norvegicus (rat): Blcap
